Regulator: MC1R (melanocortin 1 receptor)
Species: Homo sapiens
Database: CollecTRI2
Regulator class: other regulator or complex
Content: signed links from curated resources and from text mining of abstracts (ExTRI2); counts in brackets are statements of an increase or a decrease

Repressed targets (1):
- TNF (tumor necrosis factor): SIGNOR (0 up, 3 down); PMID 19656324
